EC 1.14.11.17, taurine dioxygenase (SABIO-RK enzyme)
Other names: taurine, 2-oxoglutarate:O2 oxidoreductase (sulfite-forming); 2-aminoethanesulfonate dioxygenase; alpha-ketoglutarate-dependent taurine dioxygenase
Class: Oxidoreductases > Acting on paired donors with incorporation of molecular oxygen > With 2-oxoglutarate as one donor, and incorporation of one atom of oxygen into each donor

Reactions measured:
- O2 + 2-Oxoglutarate + Taurine <-> CO2 + Succinate + Aminoacetaldehyde + Sulfite
- O2 + 2-Oxoglutarate + 3-N-Morpholinopropanesulfonic acid <-> CO2 + Succinate + Sulfite + 3-N-Morpholinopropanal
- O2 + 2-Oxoglutarate + Pentanesulfonic acid <-> CO2 + Succinate + Sulfite + Pentanal